MNXR96244: Binding of betaglucans with glycocholate in the intestinal lumen, reducing serum cholsterol levels.

Reaction: glycocholate (MNXM1371202) + Beta-glucans (MNXM163321) = Beta glucan-glycocholate complex (MNXM164589)
Not balanced or not checked.
Compounds:
- glycocholate (MNXM1371202; chebi:29746), C26H42NO6, charge -1, SMILES C[C@H](CCC(=O)NCC(=O)[O-])[C@H]1CC[C@H]2[C@@H]3[C@H](O)C[C@@H]4C[C@H](O)CC[C@]4(C)[C@H]3C[C@H](O)[C@]12C
- Beta-glucans (MNXM163321; biggM:bglc)
- Beta glucan-glycocholate complex (MNXM164589; biggM:glgchlo)

The same reaction in each source database:
- BiGG BGLUGCHe (Binding of betaglucans with glycocholate in the intestinal lumen, reducing serum cholsterol levels.): Beta glucan-glycocholate complex = Glycocholate + Beta-glucans
